VIPR1-VIPR2 complex
Homo sapiens, CORUM

The VPAC1-VPAC2 heterooligomers were modulated by vasoactive intestinal polypeptide (VIP) binding.

Synonyms: VPAC1-VPAC2 complex
Functions: plasma membrane; G protein-coupled receptor signaling pathway
Cell line: COS cells
Purification: bioluminescence resonance energy transfer; fluorescent resonance energy transfer
Reference: PMID 16244179

Subunits (2):
- VIPR2 (vasoactive intestinal peptide receptor 2): Vasoactive intestinal polypeptide receptor 2
- VIPR1 (vasoactive intestinal peptide receptor 1): Vasoactive intestinal polypeptide receptor 1
